Colcemid (cpd08113) in ModelSEED biochemistry

formula C21H26NO5, charge 1, mass 372.0; SMILES C[NH2+][C@H]1CCc2cc(OC)c(OC)c(OC)c2-c2ccc(OC)c(=O)cc21; InChIKey NNJPGOLRFBJNIW-HNNXBMFYSA-O

Synonyms: Demecolcine; demecolcine

KEGG C11250; MetaCyc CPD-9787

Formed in:
- H2O + N-Formyldemecolcine => Formate + Colcemid (rxn15738)
- NADPH + O-Methylandrocymbine <=> NADP + Colcemid (rxn25451)
Consumed in:
- Colcemid => N-Formyldemecolcine (rxn12097)
- Colcemid => Deacetylcolchicine (rxn12098)
- NADPH + Colcemid => NADP + Deacetylcolchicine (rxn25452)
- NADPH + O2 + H+ + Colcemid => H2O + NADP + Formaldehyde + Deacetylcolchicine (rxn44719)